Relations of Homo sapiens APOBEC3F in Comparative Toxicogenomics Database, through Pathway Commons
Gene-to-gene relations here were derived automatically, often by joining two papers through a shared chemical. They need not mean that one gene acts on the other.

APOBEC3F has its expression controlled by TGFB1 [PMID 30165855].
APOBEC3F is affected by 17beta-estradiol [PMID 19139166, 30165855]; 5-aza-2'-deoxycytidine [PMID 19194470]; 5-azacytidine [PMID 19194470]; Resveratrol [PMID 23557933]; aflatoxin B1 [PMID 21641981, 22100608]; all-trans-retinoic acid [PMID 33167477]; aristolochic acid A [PMID 33212167]; benzo[a]pyrene [PMID 27901495]; ceric oxide [PMID 24821434]; copper(II) sulfate [PMID 19549813]; disodium selenite [PMID 18175754]; diuron [PMID 35967413]; doxorubicin [PMID 29803840]; hydrogen peroxide [PMID 20044591]; nickel atom [PMID 25583101]; ribonucleotide; urethane [PMID 28818685].